Urea degradation in Yersinia pestis bv. Antiqua (strain Angola)

Class: Nitrogen metabolism

Sub-pathway: CO(2) and NH(3) from urea (urease route)
Step 1 of 1: Urease subunit alpha, gene ureC (YpAngola_A3556), UniProt A9R3V0, EC 3.5.1.5
  urea + 2 H2O + H(+) = hydrogencarbonate + 2 NH4(+) [RHEA:20557]
  Cofactors: Ni cation
  Location: Cytoplasm
  Evidence for the pathway: by sequence model
